Pathway figure: Comparative Proteomic Analysis of tPVAT during Ang II Infusion
Paper: Comparative Proteomic Analysis of tPVAT during Ang II Infusion. Xiuying Liang, et al. Biomedicines. 2021 Dec;9(12):1820. PMC8698607, F6
Candidate Homo sapiens genes, from OCR of the figure and alias matching: UCP1, MTOR, STAT3

Caption: Diagram of the important signaling pathways that have changed after Ang II infusion. Up-regulated DEPs after Ang II infusion are shown in red. Down-regulated DEPs after Ang II infusion are shown in green. (A) Fatty acid biosynthetic pathway (simplified from ). (B) PPAR signaling pathway that affects lipid metabolism, themogenesis, and adipocyte differentiation (simplified from ). (C) Ras and its downstream signaling pathways (simplified from ). Ras-Rac signaling affects cell motility. Ras-PI3K-Akt and Ras-ERK1/2 signaling affects cell apoptosis and gene expression. Ras-HIF1α pathway affects cell protein degradation and oxygen delivery.
